lotaustralin biosynthesis (MetaCyc pathway; reactions matched in BKMS-react)

- (E)-2-methylbutanal oxime monooxygenase (EC 1.14.14.41);  (EC SPONTANEOUS): (E)-2-methylbutanal oxime = (Z)-2-methylbutanal oxime
   note: natural substrates
   ids: MetaCyc RXN-9640; BRENDA BR51940
- linamarin synthase (EC 2.4.1.63): (2R)-2-Hydroxy-2-methylbutanenitrile + UDP-glucose <=> UDP + Lotaustralin
   note: natural substrates
   ids: MetaCyc RXN-9643
-  (EC SPONTANEOUS): L-isoleucine + reduced [NADPH-hemoprotein reductase] + dioxygen = N-hydroxy-L-isoleucine + oxidized [NADPH-hemoprotein reductase] + H2O + H+
   note: A heme-thiolate protein (P-450). This enzyme catalyses two successive N-hydroxylations of L-isoleucine, the first committed steps in the biosynthesis of the cyanogenic glucoside lotaustralin in the plant Lotus japonicus. The product of the two hydroxylations, N,N-dihydroxy-L-isoleucine, is extremely labile and dehydrates spontaneously.The dehydrated product is then subject to a decarboxylation that produces the oxime. It is still not known whether the decarboxylation is spontaneous or catalysed by the enzyme. The product, (E)-2-methylbutanal oxime, undergoes a spontaneous isomerization to the (Z) form. The enzyme can also accept L-valine as substrate, with a lower activity. It is different from |FRAME: 1.14.13.118-RXN EC 1.14.13.118"| (valine N-monooxygenase), which prefers L-valine.; natural substrates, generic, protein
   ids: MetaCyc RXN-9636
-  (EC SPONTANEOUS): N-hydroxy-L-isoleucine + reduced [NADPH-hemoprotein reductase] + dioxygen = N,N-dihydroxy-L-isoleucine + oxidized [NADPH-hemoprotein reductase] + H2O
   note: A heme-thiolate protein (P-450). This enzyme catalyses two successive N-hydroxylations of L-isoleucine, the first committed steps in the biosynthesis of the cyanogenic glucoside lotaustralin in the plant Lotus japonicus. The product of the two hydroxylations, N,N-dihydroxy-L-isoleucine, is extremely labile and dehydrates spontaneously.The dehydrated product is then subject to a decarboxylation that produces the oxime. It is still not known whether the decarboxylation is spontaneous or catalysed by the enzyme. The product, (E)-2-methylbutanal oxime, undergoes a spontaneous isomerization to the (Z) form. The enzyme can also accept L-valine as substrate, with a lower activity. It is different from |FRAME: 1.14.13.118-RXN EC 1.14.13.118"| (valine N-monooxygenase), which prefers L-valine.; natural substrates, generic, protein
   ids: MetaCyc RXN-9638
- no enzyme assigned: (2S)-methylbutanenitrile + reduced [NADPH-hemoprotein reductase] + dioxygen = 2-hydroxy-2-methylbutanenitrile + H2O + oxidized [NADPH-hemoprotein reductase]
   note: natural substrates, generic, protein
   ids: MetaCyc RXN-9642
- no enzyme assigned: (1Z,2S)-2-methylbutanal oxime = (2S)-methylbutanenitrile + H2O
   note: natural substrates
   ids: MetaCyc RXN-9641
- valine N-monooxygenase (EC 1.14.14.38); isoleucine N-monooxygenase (EC 1.14.14.39);  (EC SPONTANEOUS): N,N-dihydroxy-L-isoleucine = (1E,2S)-2-methylbutanal oxime + CO2 + H2O
   note: A heme-thiolate protein (P-450). This enzyme catalyses two successive N-hydroxylations of L-isoleucine, the first committed steps in the biosynthesis of the cyanogenic glucoside lotaustralin in the plant Lotus japonicus. The product of the two hydroxylations, N,N-dihydroxy-L-isoleucine, is extremely labile and dehydrates spontaneously.The dehydrated product is then subject to a decarboxylation that produces the oxime. It is still not known whether the decarboxylation is spontaneous or catalysed by the enzyme. The product, (E)-2-methylbutanal oxime, undergoes a spontaneous isomerization to the (Z) form. The enzyme can also accept L-valine as substrate, with a lower activity. It is different from |FRAME: 1.14.13.118-RXN EC 1.14.13.118"| (valine N-monooxygenase), which prefers L-valine.; natural substrates
   ids: MetaCyc RXN-9639; BRENDA BR49379
Gene names in square brackets are Swiss-Prot proteins with that EC number.